# Ceramide (d20:0)

SwissLipids class SLM:000389786.
Abbreviation: Cer(d20:0)
Synonyms: N-acyleicosasphinganine
Parent class: Ceramide
Formula: C21H42NO3R
SMILES: CCCCCCCCCCCCCCCCC[C@@H](O)[C@H](CO)NC([*])=O
ChEBI: CHEBI:71984
Lipid structures in the class: 93
PMIDs: 11937514, 12633877, 9556590

2 H+ + 1 Ceramide (d20:0) + 1 O2 + 2 [ferrocytochrome b5] => 2 [ferricytochrome b5] + 1 Ceramide (t20:0) + 1 H2O (RHEA:55477), catalysed by SUR2 (Saccharomyces cerevisiae S288c)
2 [ferrocytochrome b5] + 1 Ceramide (d20:0) + 2 H+ + 1 O2 => 2 [ferricytochrome b5] + 1 Ceramide (d20:1(4E)) + 2 H2O (RHEA:55801), catalysed by dsd1 (Schizosaccharomyces pombe 972h-), ifc (Drosophila melanogaster)
Proteins acting on it or on its members in Saccharomyces cerevisiae (strain ATCC 204508 / S288c) (Baker's yeast): SUR2 (Sphingolipid C4-hydroxylase SUR2)
Proteins acting on it or on its members in Schizosaccharomyces pombe (strain 972 / ATCC 24843) (Fission yeast): dsd1 (Sphingolipid delta(4)-desaturase)
Proteins acting on it or on its members in Drosophila melanogaster (Fruit fly): ifc (Sphingolipid delta(4)-desaturase DES1)